A KEGG ortholog group

Pathways
  Shigellosis (map05131)

Functional classification
  Enzymes > 2. Transferases > 2.3  Acyltransferases > 2.3.2  Aminoacyltransferases > 2.3.2.27  RING-type E3 ubiquitin transferase

This ortholog is E3 ubiquitin-protein ligase IpaH0722.
KEGG ortholog K23831
Symbol: ipaH0722
EC: 2.3.2.27

Cross-references
  COG: COG4886

References
  Ashida H et al. Shigella IpaH0722 E3 ubiquitin ligase effector targets TRAF2 to inhibit PKC-NF-kappaB activity in invaded epithelial cells. PLoS Pathog 9:e1003409 (2013) doi:10.1371/journal.ppat.1003409
  Ashida H et al. Shigella chromosomal IpaH proteins are secreted via the type III secretion system and act as effectors. Mol Microbiol 63:680-93 (2007) doi:10.1111/j.1365-2958.2006.05547.x
